1-dodecanoyl-sn-glycero-3-phosphocholine (cpd40520) in ModelSEED biochemistry

formula C20H42NO7P, charge 0; SMILES CCCCCCCCCCCC(=O)OC[C@@H](O)COP(=O)([O-])OCC[N+](C)(C)C; InChIKey BWKILASWCLJPBO-LJQANCHMSA-N

Synonyms: (2R)-3-(dodecanoyloxy)-2-hydroxypropyl 2-(trimethylazaniumyl)ethyl phosphate; 1-dodecanoyllysophosphatidylcholine; 1-lauroyllysophosphatidylcholine; PC(12:0/0:0)

ChEBI 74966

Consumed in:
- Arachidonyl-CoA + 1-dodecanoyl-sn-glycero-3-phosphocholine <=> CoA + 1-dodecanoyl-2-(5Z,8Z,11Z,14Z)-eicosatetraenoyl-sn-glycero-3-phosphocholine (rxn50661)
- Palmitoyl-CoA + 1-dodecanoyl-sn-glycero-3-phosphocholine <=> CoA + 1-dodecanoyl-2-hexadecanoyl-sn-glycero-3-phosphocholine (rxn50667)
- H2O + 1-dodecanoyl-sn-glycero-3-phosphocholine => H+ + Choline + 1-dodecanoyl-sn-glycerol 3-phosphate (rxn50920)
- H2O + 1-dodecanoyl-sn-glycero-3-phosphocholine => H+ + Phosphocholine + 1-Dodecanoyl-sn-glycerol (rxn51324)